Pathway: pyridoxal 5'-phosphate biosynthesis
Organism: Halobacterium salinarum (strain ATCC 700922 / JCM 11081 / NRC-1) (Halobacterium halobium)

Class: Cofactor biosynthesis

Member: Pyridoxal 5'-phosphate synthase subunit PdxS, gene pdxS (VNG_1793C), UniProt Q9HP57, EC 4.3.3.6
  aldehydo-D-ribose 5-phosphate + D-glyceraldehyde 3-phosphate + L-glutamine = pyridoxal 5'-phosphate + L-glutamate + phosphate + 3 H2O + H(+) [RHEA:31507]
  Evidence for the pathway: by sequence model
Member: Pyridoxal 5'-phosphate synthase subunit PdxT, gene pdxT (VNG_2598G), UniProt Q9HMD2, EC 4.3.3.6, 3.5.1.2
  aldehydo-D-ribose 5-phosphate + D-glyceraldehyde 3-phosphate + L-glutamine = pyridoxal 5'-phosphate + L-glutamate + phosphate + 3 H2O + H(+) [RHEA:31507]
  L-glutamine + H2O = L-glutamate + NH4(+) [RHEA:15889]
  Evidence for the pathway: by sequence model
